Regulator: TCF25 (TCF25 ribosome quality control complex subunit)
Species: Homo sapiens
Database: CollecTRI2
Regulator class: DNA-binding transcription factor
Content: signed links from curated resources and from text mining of abstracts (ExTRI2); counts in brackets are statements of an increase or a decrease

Repressed targets (1):
- NFATC4 (nuclear factor of activated T cells 4): ExTRI2 (0 up, 2 down); PMID 32805187

Targets with no sign in the literature, given a positive sign by the database's default rules (1):
- MC1R (melanocortin 1 receptor): ExTRI2; PMID 11750130
